LDO16 (SGD:S000004756)
GO-CAM causal activity model. Organism: Saccharomyces cerevisiae S288C.

Annotated activities:
- LDO16 acts in ascospore wall assembly [PMID 19779569]